FSHR in bone biology
G-protein coupled receptors synergy in bone health: new avenues for osteoporosis detection and in vitro modeling. Julia V. Sopova, et al. Front Endocrinol (Lausanne). 2025 Nov 27;16(NA). PMC12695586, F1

FSHR in bone biology. (A) Bone phenotype in Fshr-null and Fshr+/- mice: MSCs derived from Fshr-null mice exhibited elevated osteoblasts precursors colony suggesting pro-osteogenic effect of the Fshr knock-out. Fshr+/- exhibited no bone loss. (B) The mechanism of FSH-FSHR signalling in bone tissue. The pituitary gland derived FSH through its β-subunit, binds to FSHR expressed on both osteoblastic and osteoclastic precursors as well as mature bone cells. FSH exerts primarily catabolic effects on bone by promoting osteoclastogenesis through activation of the TNFα–NF-κB pathway. Additionally, FSH enhances osteoclast differentiation and maturation indirectly via upregulation of RANKL-RANK signalling (bold arrow). The role of FSHR in osteoblastogenesis remains controversial, with some studies suggesting potential anabolic effects while others report minimal direct involvement. Abbreviation: FSH, Follicle-stimulating hormone; FSHR, FSH receptor; HSC, hematopoietic stem cells; MSC, mesenchymal stem cells; OPG, osteoprotegerin; RANKL, RANK ligand; ↑­, upregulation; ¯↓, downregulation. Created with BioRender

Candidate Homo sapiens genes, from OCR of the figure and alias matching: MICE, FSHR, MSC
